prolinedithiocarbamate
Sus scrofa, Comparative Toxicogenomics Database, MeSH C066229

Interactions in context:
- prolinedithiocarbamate inhibits the reaction [titanium dioxide results in increased expression of CCL2 mRNA] (PMID 23380242)
- prolinedithiocarbamate inhibits the reaction [[Linoleic Acid co-treated with Polychlorinated Biphenyls] results in increased expression of PTGS2 mRNA] (PMID 18155686)
- prolinedithiocarbamate inhibits the reaction [Linoleic Acid results in increased expression of PTGS2 mRNA] (PMID 18155686)
- prolinedithiocarbamate inhibits the reaction [Polychlorinated Biphenyls results in increased expression of PTGS2 mRNA] (PMID 18155686)
- prolinedithiocarbamate inhibits the reaction [Linoleic Acid results in increased expression of VCAM1 mRNA] (PMID 18155686)
- prolinedithiocarbamate inhibits the reaction [Polychlorinated Biphenyls results in increased expression of VCAM1 mRNA] (PMID 18155686)
- prolinedithiocarbamate inhibits the reaction [titanium dioxide results in increased expression of VCAM1 mRNA] (PMID 23380242)
